Ortholog: T-cell leukemia homeobox protein 1
KEGG ortholog K09340
Symbol: TLX1, HOX11

Pathways:
* Transcriptional misregulation in cancer (map05202)

Diseases:
* T-cell acute lymphoblastic leukemia (H00002)

Functional classification:
* KEGG Orthology (KO) > Brite Hierarchies > Protein families: genetic information processing > Transcription factors
* Transcription factors > Eukaryotic type > Helix-turn-helix > Homeo domain ANTP: NKL

Genes in model organisms:
* Homo sapiens (human): TLX1
* Mus musculus (house mouse): Tlx1
* Rattus norvegicus (rat): Tlx1
* Danio rerio (zebrafish): tlx1

References:
* Su X et al. Transforming potential of the T-cell acute lymphoblastic leukemia-associated homeobox genes HOXA13, TLX1, and TLX3. Genes Chromosomes Cancer 45:846-55 (2006) doi:10.1002/gcc.20348
